Organism: Thermoplasma acidophilum (strain ATCC 25905 / DSM 1728 / JCM 9062 / NBRC 15155 / AMRC-C165)

Sub-pathway: GMP from XMP (L-Gln route)
Step 1 of 1: GMP synthase [glutamine-hydrolyzing] subunit A, gene guaAA (Ta0944), UniProt Q9HJM3, EC 6.3.5.2
  XMP + L-glutamine + ATP + H2O = GMP + L-glutamate + AMP + diphosphate + 2 H(+) [RHEA:11680]
  Evidence for the pathway: by sequence model
Step 1 of 1: GMP synthase [glutamine-hydrolyzing] subunit B, gene guaAB (Ta1361), UniProt Q9HIH8, EC 6.3.5.2
  XMP + L-glutamine + ATP + H2O = GMP + L-glutamate + AMP + diphosphate + 2 H(+) [RHEA:11680]

Pathway: GMP biosynthesis (purine metabolism) in Thermoplasma acidophilum (strain ATCC 25905 / DSM 1728 / JCM 9062 / NBRC 15155 / AMRC-C165).
